amygdalin beta-glucosidase
Rhea reaction RHEA:14177

Enzyme classification: EC 3.2.1.117, amygdalin beta-glucosidase
Equation: (R)-amygdalin + H2O = (R)-prunasin + D-glucose
Left side:
- (R)-amygdalin: CHEBI:17019; formula C20H27NO11, charge 0; SMILES N#C[C@H](O[C@@H]1O[C@H](CO[C@@H]2O[C@H](CO)[C@@H](O)[C@H](O)[C@H]2O)[C@@H](O)[C@H](O)[C@H]1O)c1ccccc1
- H2O [water]: CHEBI:15377; formula H2O, charge 0; SMILES O
Right side:
- (R)-prunasin: CHEBI:17396; formula C14H17NO6, charge 0; SMILES N#C[C@H](O[C@@H]1O[C@H](CO)[C@@H](O)[C@H](O)[C@H]1O)c1ccccc1
- D-glucose [D-glucopyranose]: CHEBI:4167; formula C6H12O6, charge 0; SMILES OC[C@H]1OC(O)[C@H](O)[C@@H](O)[C@@H]1O
Reaction SMILES (left to right): [H][C@@]1(OC[C@H]2O[C@@H](O[C@@H](C#N)C3=CC=CC=C3)[C@H](O)[C@@H](O)[C@@H]2O)O[C@H](CO)[C@@H](O)[C@H](O)[C@H]1O.[H]O[H]>>N#C[C@H](O[C@@H]1O[C@H](CO)[C@@H](O)[C@H](O)[C@H]1O)C1=CC=CC=C1.OC[C@H]1OC(O)[C@H](O)[C@@H](O)[C@@H]1O
Status: approved, chemically balanced.
Gene Ontology function: GO:0047668 amygdalin beta-glucosidase activity
Cross-references: MetaCyc AMYGDALIN-BETA-GLUCOSIDASE-RXN; KEGG R02985
Comment: Published in: Kuroki, G., Lizotte, P.A. and Poulton, J.E. L-beta-Glycosidases from Prunus serotina EHRH and Davallia trichomanoides. Z. Natursforsch. C: Biosci. 39 (1984) 232–239.

Enzymes curated in Swiss-Prot (4 proteins, 1 organisms):
- Prunus serotina (Black cherry): Amygdalin beta-glucosidase 1 (P29259); Amygdalin beta-glucosidase I' (P29260); Amygdalin beta-glucosidase 2 (P29261); Amygdalin beta-glucosidase II' (P29262)

Literature: PMID:16652959
